Curated chemical-gene interactions, Comparative Toxicogenomics Database (part 2 of 4)
Organism: Rattus norvegicus

- [Buthionine Sulfoximine results in decreased abundance of Glutathione] promotes the reaction [the compound results in increased expression of and results in increased secretion of FN1 protein] (PMID 19524604)
- the compound results in increased expression of and results in increased secretion of FN1 protein (PMID 19524604)
- Melatonin inhibits the reaction [the compound results in increased expression of and results in increased secretion of FN1 protein] (PMID 19524604)
- Melatonin inhibits the reaction [the compound results in increased expression of FN1 mRNA] (PMID 19524604)
- phenyl-N-tert-butylnitrone inhibits the reaction [the compound results in increased expression of FN1 mRNA] (PMID 19524604)
- [S-ethyl glutathione results in increased abundance of Glutathione] inhibits the reaction [the compound results in increased expression of and results in increased secretion of FN1 protein] (PMID 19524604)
- [S-ethyl glutathione results in increased abundance of Glutathione] inhibits the reaction [the compound results in increased expression of FN1 mRNA] (PMID 19524604)
- Quercetin inhibits the reaction [the compound results in decreased expression of FSHB protein] (PMID 28040552)
- [Iron deficiency co-treated with the compound] results in decreased expression of GABBR2 mRNA (PMID 18771689)
- [Iron deficiency co-treated with the compound] results in decreased expression of GABBR2 protein (PMID 18771689)
- [Iron deficiency co-treated with the compound] results in increased expression of GABRA1 protein (PMID 18771689)
- Riluzole inhibits the reaction [the compound results in decreased expression of and results in decreased activity of GLUL protein] (PMID 19615351)
- Riluzole inhibits the reaction [the compound results in decreased expression of GLUL mRNA] (PMID 19615351)
- 1H-(1,2,4)oxadiazolo(4,3-a)quinoxalin-1-one inhibits the reaction [the compound results in increased secretion of GNRH1 protein] (PMID 17110411)
- Bicuculline promotes the reaction [the compound results in increased secretion of GNRH1 protein] (PMID 18603625)
- Dopamine affects the reaction [the compound results in increased secretion of GNRH1 protein] (PMID 18603625)
- gamma-Aminobutyric Acid inhibits the reaction [the compound results in increased secretion of GNRH1 protein] (PMID 18603625)
- Haloperidol inhibits the reaction [the compound results in increased secretion of GNRH1 protein] (PMID 18603625)
- KT 5823 inhibits the reaction [the compound results in increased secretion of GNRH1 protein] (PMID 17110411, 17290048)
- [the compound co-treated with Calcium Chloride] results in increased secretion of GNRH1 protein (PMID 18603625)
- [the compound results in increased chemical synthesis of Cyclic GMP] which results in increased secretion of GNRH1 protein (PMID 17110411, 17290048)
- Methylene Blue inhibits the reaction [the compound results in increased secretion of GNRH1 protein] (PMID 17290048)
- [Cadmium Chloride co-treated with lead acetate co-treated with the compound] results in increased activity of GPX1 protein (PMID 27599793)
- 2-(2-amino-3-methoxyphenyl)-4H-1-benzopyran-4-one inhibits the reaction [the compound results in decreased phosphorylation of GSK3B protein] (PMID 20937724)
- 2-(2-amino-3-methoxyphenyl)-4H-1-benzopyran-4-one inhibits the reaction [the compound results in increased activity of GSK3B protein] (PMID 20937724)
- GSK3B protein affects the reaction [the compound results in increased phosphorylation of MAPT protein] (PMID 20937724)
- Lithium Chloride inhibits the reaction [the compound results in decreased phosphorylation of and results in increased activity of GSK3B protein] (PMID 24464479)
- [Lithium Chloride results in decreased activity of GSK3B protein] inhibits the reaction [the compound results in increased phosphorylation of MAPT protein] (PMID 20937724)
- the compound results in decreased phosphorylation of and results in increased activity of GSK3B protein (PMID 24464479)
- [the compound results in increased abundance of Manganese] which results in decreased expression of GSTO1 mRNA (PMID 38129942)
- [the compound results in increased abundance of Manganese] which results in decreased expression of GSTO1 protein (PMID 38129942)
- 2-(2-amino-3-methoxyphenyl)-4H-1-benzopyran-4-one inhibits the reaction [the compound results in increased expression of HMOX1 protein] (PMID 30040983)
- 2-(4-morpholinyl)-8-phenyl-4H-1-benzopyran-4-one inhibits the reaction [the compound results in increased expression of HMOX1 protein] (PMID 30040983)
- [Acetylcysteine affects the abundance of Reactive Oxygen Species] inhibits the reaction [the compound promotes the reaction [NFE2L2 protein binds to HMOX1 promoter]] (PMID 21384399)
- [Acetylcysteine affects the abundance of Reactive Oxygen Species] inhibits the reaction [the compound results in increased expression of HMOX1 protein] (PMID 21384399)
- anacardic acid promotes the reaction [the compound results in increased expression of HMOX1 mRNA] (PMID 29054681)
- GW 506033X promotes the reaction [[the compound results in increased abundance of Manganese] which results in increased expression of HMOX1 protein] (PMID 32574669)
- lactacystin promotes the reaction [the compound promotes the reaction [NFE2L2 protein binds to HMOX1 promoter]] (PMID 21384399)
- lactacystin promotes the reaction [the compound results in increased expression of HMOX1 protein] (PMID 21384399)
- the compound promotes the reaction [NFE2L2 protein binds to HMOX1 promoter] (PMID 21384399)
- the compound promotes the reaction [[NFE2L2 protein binds to HMOX1 promoter] which results in increased expression of HMOX1 mRNA] (PMID 21107535, 21107535)
- [the compound results in increased abundance of Manganese] which results in increased expression of HMOX1 protein (PMID 32574669)
- SB 203580 inhibits the reaction [the compound results in increased expression of HMOX1 protein] (PMID 30040983)
- tin protoporphyrin IX inhibits the reaction [the compound results in increased expression of HMOX1 protein] (PMID 30040983)
- trichostatin A promotes the reaction [the compound results in increased expression of HMOX1 mRNA] (PMID 29054681)
- trichostatin A promotes the reaction [the compound results in increased expression of HMOX1 protein] (PMID 29054681)
- SNCA protein promotes the reaction [the compound results in increased expression of HSP90B1 mRNA] (PMID 23934647)
- SNCA protein promotes the reaction [the compound results in increased expression of HSP90B1 protein] (PMID 23934647)
- [the compound results in increased abundance of Manganese] which results in increased expression of HSPA5 mRNA (PMID 32574669)
- SNCA protein promotes the reaction [the compound results in increased expression of HSPA5 mRNA] (PMID 23934647)
- SNCA protein promotes the reaction [the compound results in increased expression of HSPA5 protein] (PMID 23934647)
- Ethanol promotes the reaction [[the compound results in increased abundance of Manganese] which results in increased expression of IL1B protein] (PMID 33314588)
- [the compound results in increased abundance of Manganese] which results in increased expression of IL1B protein (PMID 33314588)
- Minocycline inhibits the reaction [the compound results in increased expression of IL1B protein] (PMID 18836210)
- the compound results in increased expression of and results in increased phosphorylation of JUN protein (PMID 9751194)
- pyrazolanthrone inhibits the reaction [the compound results in increased phosphorylation of JUN protein] (PMID 15342272)
- Quercetin inhibits the reaction [the compound results in decreased expression of LHB protein] (PMID 28040552)
- 2-(2-amino-3-methoxyphenyl)-4H-1-benzopyran-4-one inhibits the reaction [the compound results in increased phosphorylation of MAPK1 protein] (PMID 23811825)
- GW 506033X promotes the reaction [[the compound results in increased abundance of Manganese] which results in increased phosphorylation of MAPK1 protein] (PMID 32574669)
- [the compound results in increased abundance of Manganese] which results in increased phosphorylation of MAPK1 protein (PMID 32574669)
- the compound results in increased phosphorylation of and results in increased activity of MAPK1 protein (PMID 20937724)
- pyrazolanthrone promotes the reaction [the compound results in increased phosphorylation of MAPK1 protein] (PMID 15342272)
- Resveratrol inhibits the reaction [the compound results in increased phosphorylation of MAPK1 protein] (PMID 23811825)
- U 0126 inhibits the reaction [the compound results in increased phosphorylation of MAPK1 protein] (PMID 16787641)
- 2-(2-amino-3-methoxyphenyl)-4H-1-benzopyran-4-one inhibits the reaction [the compound results in increased phosphorylation of MAPK3 protein] (PMID 23811825)
- GW 506033X promotes the reaction [[the compound results in increased abundance of Manganese] which results in increased phosphorylation of MAPK3 protein] (PMID 32574669)
- [the compound results in increased abundance of Manganese] which results in increased phosphorylation of MAPK3 protein (PMID 32574669)
- the compound results in increased phosphorylation of and results in increased activity of MAPK3 protein (PMID 20937724)
- pyrazolanthrone promotes the reaction [the compound results in increased phosphorylation of MAPK3 protein] (PMID 15342272)
- Resveratrol inhibits the reaction [the compound results in increased phosphorylation of MAPK3 protein] (PMID 23811825)
- U 0126 inhibits the reaction [the compound results in increased phosphorylation of MAPK3 protein] (PMID 16787641)
- [the compound results in increased abundance of Manganese] which results in increased phosphorylation of MAPK8 protein (PMID 30951808, 32574669)
- pyrazolanthrone inhibits the reaction [[the compound results in increased abundance of Manganese] which results in increased phosphorylation of MAPK8 protein] (PMID 32574669)
- 2-(2-amino-3-methoxyphenyl)-4H-1-benzopyran-4-one inhibits the reaction [the compound results in increased phosphorylation of MAPT protein] (PMID 20937724)
- [the compound results in increased abundance of Manganese] which results in increased expression of MIR125B1 mRNA (PMID 31555879)
- [the compound results in increased abundance of Manganese] which results in decreased expression of MIR582 mRNA (PMID 31555879)
- 2-(2-amino-3-methoxyphenyl)-4H-1-benzopyran-4-one inhibits the reaction [the compound results in increased expression of and results in increased secretion of MMP9 protein] (PMID 23811825)
- the compound results in increased expression of and results in increased secretion of MMP9 protein (PMID 23811825)
- Resveratrol inhibits the reaction [the compound results in increased expression of and results in increased secretion of MMP9 protein] (PMID 23811825)
- Resveratrol inhibits the reaction [the compound results in increased expression of MMP9 mRNA] (PMID 23811825)
- Ethanol promotes the reaction [[the compound results in increased abundance of Manganese] which results in increased activity of MPO protein] (PMID 30844427, 33314588)
- [the compound results in increased abundance of Manganese] promotes the reaction [Ethanol results in increased activity of MPO protein] (PMID 30844427)
- [the compound results in increased abundance of Manganese] which results in increased activity of MPO protein (PMID 30844427, 33314588)
- Quercetin inhibits the reaction [the compound results in increased activity of MPO protein] (PMID 28040552)
- [Acetylcysteine affects the abundance of Reactive Oxygen Species] inhibits the reaction [the compound results in increased activity of NFE2L2 protein] (PMID 21384399)
- [Acetylcysteine affects the abundance of Reactive Oxygen Species] inhibits the reaction [the compound results in increased expression of NFE2L2 protein] (PMID 21384399)
- anacardic acid inhibits the reaction [the compound results in increased activity of NFE2L2 protein] (PMID 29054681)
- [anacardic acid results in increased susceptibility to the compound] which results in increased expression of NFE2L2 mRNA (PMID 29054681)
- lactacystin promotes the reaction [the compound affects the localization of and results in increased activity of NFE2L2 protein] (PMID 21384399)
- the compound affects the localization of and results in increased activity of NFE2L2 protein (PMID 21384399)
- the compound inhibits the reaction [15-deoxy-delta(12,14)-prostaglandin J2 results in increased expression of NFE2L2 protein] (PMID 22245093)
- the compound promotes the reaction [anacardic acid results in increased expression of NFE2L2 mRNA] (PMID 29054681)
- the compound results in increased expression of and affects the localization of NFE2L2 protein (PMID 22245093)
- the compound results in increased expression of and results in increased activity of NFE2L2 protein (PMID 29054681)
- [the compound results in increased susceptibility to trichostatin A] which results in increased expression of NFE2L2 mRNA (PMID 29054681)
- NFE2L2 protein results in decreased susceptibility to the compound (PMID 21107535)
- trichostatin A promotes the reaction [the compound results in increased expression of and results in increased activity of NFE2L2 protein] (PMID 29054681)
- the compound promotes the reaction [Lipopolysaccharides results in increased activity of [RELA protein binds to NFKB1 protein]] (PMID 15010209)
- 15-deoxy-delta(12,14)-prostaglandin J2 inhibits the reaction [the compound results in increased degradation of NFKBIA protein] (PMID 22245093)
- the compound promotes the reaction [Lipopolysaccharides results in increased phosphorylation of NFKBIA protein] (PMID 15010209)
- Reactive Oxygen Species affects the reaction [the compound promotes the reaction [Lipopolysaccharides results in increased phosphorylation of NFKBIA protein]] (PMID 15010209)
- the compound promotes the reaction [Lipopolysaccharides results in increased expression of NOS2 protein] (PMID 15010209)
- Minocycline inhibits the reaction [the compound results in increased expression of NOS2 protein] (PMID 18836210)
- Silymarin inhibits the reaction [the compound results in increased expression of NOS2 mRNA] (PMID 22033861)
- Hemin inhibits the reaction [the compound affects the expression of NRF1 protein] (PMID 30040983)
- 15-deoxy-delta(12,14)-prostaglandin J2 inhibits the reaction [the compound results in decreased expression of PARK7 mRNA] (PMID 22245093)
- 15-deoxy-delta(12,14)-prostaglandin J2 inhibits the reaction [the compound results in decreased expression of PARK7 protein] (PMID 22245093)
- 2-(4-morpholinyl)-8-phenyl-4H-1-benzopyran-4-one inhibits the reaction [the compound results in decreased expression of PARK7 protein] (PMID 22245093)
- benzyloxycarbonyl-isoleucyl-glutamyl-threonyl-aspartic acid fluoromethyl ketone inhibits the reaction [the compound results in increased cleavage of PARP1 protein] (PMID 21704098)
- Hemin inhibits the reaction [the compound affects the expression of PPARGC1A protein] (PMID 30040983)
- [the compound results in increased abundance of Manganese] which results in increased activity of PRKACA protein (PMID 30951808)
- 1,3-dimethylthiourea inhibits the reaction [the compound affects the localization of PRKCA protein] (PMID 17084486)
- Reactive Oxygen Species affects the reaction [the compound results in increased activity of PRKCA protein] (PMID 17084486)
- the compound results in increased cleavage of and results in increased activity of PRKCD protein (PMID 25416158)
- rottlerin inhibits the reaction [the compound results in increased activity of PRKCD protein] (PMID 21310168)
- 1,3-dimethylthiourea inhibits the reaction [the compound results in increased expression of PTGS2 protein] (PMID 17084486)
- 2-(4-morpholinyl)-8-phenyl-4H-1-benzopyran-4-one inhibits the reaction [the compound results in increased expression of PTGS2 protein] (PMID 17084486)
- benzyloxycarbonylleucyl-leucyl-leucine aldehyde inhibits the reaction [the compound results in increased expression of PTGS2 protein] (PMID 17084486)
- bisindolylmaleimide I inhibits the reaction [the compound results in increased expression of PTGS2 protein] (PMID 17084486)
- Ethanol promotes the reaction [[the compound results in increased abundance of Manganese] which results in increased expression of PTGS2 protein] (PMID 30844427, 33314588)
- [the compound results in increased abundance of Manganese] promotes the reaction [Ethanol results in increased expression of PTGS2 protein] (PMID 30844427)
- [the compound results in increased abundance of Manganese] which results in increased expression of PTGS2 protein (PMID 30844427, 33314588)
- pyrazolanthrone inhibits the reaction [the compound results in increased expression of PTGS2 protein] (PMID 17084486)
- Reactive Oxygen Species affects the reaction [the compound results in increased expression of PTGS2 protein] (PMID 17084486)
- SB 203580 inhibits the reaction [the compound results in increased expression of PTGS2 protein] (PMID 17084486)
- U 0126 inhibits the reaction [the compound results in increased expression of PTGS2 protein] (PMID 17084486)
- the compound inhibits the reaction [[RAB3A protein binds to Guanosine Triphosphate] which binds to RABGAP1 protein] (PMID 29289693)
- the compound promotes the reaction [SNCA protein binds to [RAB3A protein binds to Guanosine Triphosphate]] (PMID 29289693)
- the compound results in increased expression of [RAB3A protein binds to Guanosine Triphosphate] (PMID 29289693)
- SNCA protein promotes the reaction [the compound inhibits the reaction [[RAB3A protein binds to Guanosine Triphosphate] which binds to RABGAP1 protein]] (PMID 29289693)
- 15-deoxy-delta(12,14)-prostaglandin J2 inhibits the reaction [the compound affects the localization of RELA protein] (PMID 22245093)
- Ethanol promotes the reaction [[the compound results in increased abundance of Manganese] which results in increased expression of RELA protein] (PMID 33314588)
- LY 290042 inhibits the reaction [the compound affects the localization of RELA protein] (PMID 22245093)
- [the compound results in increased abundance of Manganese] which results in increased expression of RELA protein (PMID 33314588)
- S100A10 protein affects the susceptibility to the compound (PMID 24067723)
- S100A9 protein affects the susceptibility to the compound (PMID 24067723)
- Iron inhibits the reaction [SLC11A2 protein results in increased uptake of the compound] (PMID 17116743)
- [the compound results in increased expression of SLC11A2 protein] which results in increased abundance of Manganese (PMID 25575534)
- [[the compound results in increased expression of SLC11A2 protein] which results in increased abundance of Manganese] which affects the abundance of Copper (PMID 25575534)
- SLC11A2 protein mutant form results in decreased uptake of the compound (PMID 17116743)
- Raloxifene Hydrochloride inhibits the reaction [the compound results in decreased expression of SLC1A2 mRNA] (PMID 24782323)
- Raloxifene Hydrochloride inhibits the reaction [the compound results in decreased expression of SLC1A2 protein] (PMID 24782323)
- Riluzole inhibits the reaction [the compound results in decreased expression of SLC1A2 mRNA] (PMID 19615351)
- Riluzole inhibits the reaction [the compound results in decreased expression of SLC1A2 protein] (PMID 19615351)
- Raloxifene Hydrochloride inhibits the reaction [the compound results in decreased expression of SLC1A3 protein] (PMID 24782323)
- Riluzole inhibits the reaction [the compound results in decreased expression of SLC1A3 mRNA] (PMID 19615351)
- Riluzole inhibits the reaction [the compound results in decreased expression of SLC1A3 protein] (PMID 19615351)
- acetylleucyl-leucyl-norleucinal inhibits the reaction [the compound results in increased degradation of SLC38A3 protein] (PMID 20737472)
- lactacystin inhibits the reaction [the compound results in increased degradation of SLC38A3 protein] (PMID 20737472)
- SLC39A8 protein affects the reaction [Sodium Bicarbonate results in increased uptake of the compound] (PMID 21509381)
- SLC39A8 protein results in increased uptake of the compound (PMID 21509381)
- [Iron deficiency co-treated with the compound] results in decreased expression of SLC6A1 mRNA (PMID 18771689)
- [Iron deficiency co-treated with the compound] results in decreased expression of SLC6A1 protein (PMID 18771689)
- [Iron deficiency co-treated with the compound] results in increased expression of SLC6A1 mRNA (PMID 18771689)
- [the compound co-treated with Iron deficiency] results in decreased expression of SLC6A3 protein (PMID 22479410)
- Glutathione inhibits the reaction [the compound promotes the reaction [SNCA protein binds to SNCA protein binds to SNCA protein]] (PMID 23353026)
- Hydrogen Peroxide promotes the reaction [the compound promotes the reaction [SNCA protein binds to SNCA protein binds to SNCA protein]] (PMID 23353026)
- the compound promotes the reaction [SNCA protein binds to SNCA protein binds to SNCA protein] (PMID 23353026)
- SNCA protein promotes the reaction [the compound results in increased expression of and results in increased splicing of XBP1 mRNA] (PMID 23934647)
- [the compound results in increased abundance of Manganese] which results in decreased expression of SOD1 mRNA (PMID 38129942)
- [the compound results in increased abundance of Manganese] which results in decreased expression of SOD1 protein (PMID 38129942)
- [the compound results in increased abundance of Manganese] which results in decreased expression of SOD2 mRNA (PMID 38129942)
- [the compound results in increased abundance of Manganese] which results in decreased expression of SOD2 protein (PMID 38129942)
- Acetylcysteine promotes the reaction [the compound results in increased expression of SQSTM1 protein] (PMID 29222055)
- Chloroquine promotes the reaction [the compound results in increased expression of SQSTM1 protein] (PMID 29222055)
- Resveratrol promotes the reaction [the compound results in increased expression of SQSTM1 protein] (PMID 29222055)
- Sirolimus inhibits the reaction [the compound results in increased expression of SQSTM1 protein] (PMID 29222055)
- [the compound results in decreased expression of STAR protein] which results in decreased chemical synthesis of Steroids (PMID 12699903)
- [the compound results in increased abundance of Manganese] which results in decreased expression of TH protein (PMID 38129942)
- the compound results in increased activity of and results in increased phosphorylation of TH protein (PMID 21310168)
- rottlerin inhibits the reaction [the compound results in decreased activity of TH protein] (PMID 21310168)
- [Wortmannin co-treated with the compound] results in decreased expression of TH protein (PMID 23604964)
- Ethanol promotes the reaction [[the compound results in increased abundance of Manganese] which results in increased expression of TNF protein] (PMID 33314588)
- [the compound results in increased abundance of Manganese] which results in increased expression of TNF protein (PMID 33314588)
- Minocycline inhibits the reaction [the compound results in increased expression of TNF protein] (PMID 18836210)
- Quercetin inhibits the reaction [the compound results in increased expression of TNF protein] (PMID 28040552)
- Raloxifene Hydrochloride inhibits the reaction [the compound results in increased secretion of TNF protein] (PMID 24782323)

Compound: manganese chloride (MeSH C025340)
